Organism: Homo sapiens
Source: UniProt keyword, keyword

Members (66):
- ABCA1, APOA1, APOB, APOBR, APOE, APOF, APOL1, ARV1, CETP, CUBN, CYB5R3, CYP11A1, CYP27A1, CYP2D6, CYP39A1, CYP46A1, CYP51A1, CYP7A1, CYP7B1, DHCR24, DHCR7, DISP3, EBP, ERLIN1, ERLIN2, FDFT1, FDPS, FDX1, FDXR, GBA1, GBA2, HDLBP, HMGCR, HMGCS1, HMGCS2, IDI1, IDI2, INSIG1, INSIG2, LBR, LCAT, LDLR, LDLRAP1, LIMA1, LIPE, MBTPS1, MBTPS2, MSMO1, MVD, MVK
- NFE2L1, NPC1, NPC1L1, NPC2, NSDHL, PCSK9, PMVK, PRKAA1, PRKAA2, SCAP, SOAT1, SOAT2, SREBF1, SREBF2, TM7SF2, VLDLR

Category: Cholesterol metabolism